CD300C (Homo sapiens): relations recorded in Comparative Toxicogenomics Database
This database curates links between chemicals and genes. Its gene-to-gene pairs are inferred by rule, often only because both genes are linked to the same chemical, so the cited papers may not show a direct effect.

CD300C is affected by Aflatoxin B2 alpha [PMID 30157460]; CGP 52608 [PMID 28238834]; aflatoxin B1 [PMID 30157460]; all-trans-retinoic acid [PMID 15498508, 33167477]; benzo[a]pyrene [PMID 30157460]; benzo[e]pyrene [PMID 30157460]; bisphenol A [PMID 31601247]; cisplatin [PMID 27594783]; fulvestrant [PMID 31601247]; methapyrilene [PMID 30157460]; polychlorobiphenyl [PMID 21334430]; tamibarotene [PMID 15498508]; valproic acid [PMID 29154799].
CD300C is in a complex with RORA.